A compound

## Properties
* Formula: C76H124O33
* Exact mass: 1564.8025
* Mol weight: 1565.77

The compound described above: Capsianside A
KEGG compound C17516

## Cross-references
* PubChem: 96023861
* ChEBI: 81150
